Vmn1r208 (MGI:MGI:2159668)
Organism: Mus musculus
Type: Gene Ontology causal activity model

Annotated activities:
- Vmn1r208 acts causally upstream of or within response to pheromone [sequence similarity: PMID 11802169]
- Vmn1r208 has pheromone binding [sequence similarity: PMID 11802169]
- Vmn1r208 has pheromone receptor activity [sequence similarity: PMID 11802169]
Other statements:
- Vmn1r208 (located in plasma membrane) [sequence similarity: PMID 11802169]